# SPAST
Organism: Homo sapiens
Identifier: Q9UBP0
Protein name: Spastin

Regulation collected from pathway and interaction resources:
- IST1 (IST1 homolog) activates SPAST [HINT, Lit-BM-17, SIGNOR; PMID 20719964, 33961781, 36107470, 23897888]
- HIPK2 (Homeodomain-interacting protein kinase 2) acts on SPAST [PhosphoSite, REACH; PMID 31284535, 33106322]
- ELK1 (ETS domain-containing protein Elk-1) represses transcription of SPAST [ExTRI, NTNU.Curated; PMID 21395583]
- MYC (Myc proto-oncogene protein) induces transcription of SPAST [DoRothEA-A, HTRI, HTRIdb, RegNetwork, TRED, DoRothEA confidence A; PMID 12747840]
- NRF1 (Nuclear respiratory factor 1) induces transcription of SPAST [NTNU.Curated, SIGNOR, TRRUST, DoRothEA confidence D; PMID 22574173]
- SOX11 (Transcription factor SOX-11) induces transcription of SPAST [ExTRI, NTNU.Curated, SIGNOR, TRRUST, DoRothEA confidence D; PMID 22574173]
- Phosphorylation at Ser268 by HIPK2 [PhosphoSite, REACH; PMID 31284535]
- Binding partners, no direction known: CHMP1B [HINT, Lit-BM-17; PMID 18997780, 20719964]

Intercellular roles and location: intracellular, peripheral, transmembrane, transmembrane predicted